Neoxanthin
KEGG compound C08606
Also called: all-trans-Neoxanthin

## Properties
  Formula: C40H56O4
  Exact mass: 600.4179
  Mol weight: 600.87

## Reactions
  Violaxanthin <=> Neoxanthin (R06948, EC 5.3.99.9)
  Neoxanthin <=> 9'-cis-Neoxanthin (R06949)

## Pathways
  Carotenoid biosynthesis (map00906)
  Metabolic pathways (map01100)
  Biosynthesis of secondary metabolites (map01110)

## Classification
  Lipids > PR  Prenol lipids > PR01 Isoprenoids > PR0107 C40 isoprenoids (tetraterpenes)
  Phytochemical compounds > Terpenoids > Carotenoids and apocarotenoids > Carotenoids

## Cross-references
  CAS: 30743-41-0
  PubChem: 10799
  ChEBI: 25501 32446
  LIPIDMAPS: LMPR01070290
  KNApSAcK: C00003780
  NIKKAJI: J246.977D
